Notch signaling pathway
Bos taurus pathway, WikiPathways WP1064
This pathway was inferred from Homo sapiens pathway WP61 with a 98.0% conversion rate.
Classified as: Notch signaling pathway

The Notch pathway is an evolutionally conserved signaling pathway which plays an important role in diverse developmental and physiological processes. These include cell-fate determination, tissue patterning and morphogenesis, cell differentiation, proliferation and cell death. The Notch pathway is named after the Drosophila mutants that showed irregular notches of missing tissue at the insect wing blade tips. The Notch gene was cloned in 1985. Proteins of the Notch families are single-pass transmembrane proteins that function both as cell surface receptors and nuclear transcriptional regulators. Four Notch receptors (Notch 1-4) have been identified in mammals. Mature Notch receptors are non-covalent heterodimers consisting of an extracellular subunit (NEC) and a transmembrane subunit (NTM). NEC possess multiple EGF-like repeats and three specialized Lin-Notch repeats (LNR) that forms a tight hydrophobic interaction with extracellular stump of NTM. This region masks an A disintegrin and metalloprotease (ADAM) cleavage site. The region where these two subunits interact is called the heterodimerization domain (HD). Notch ligands are also transmembrane proteins with multiple EGF-like repeats, a short cytoplasmic tail and a specialized delta-serrate-lag2 (DSL) domain at the N-terminus. There are five canonical Notch ligands i.e. Jagged (JAG1 and JAG2), Delta-like (DLL1, DLL3, DLL4) in mammals. Notch signaling activation occurs upon ligand-receptor binding, which are expressed on two adjacent cells. Ligand binding causes dissociation of NEC from NTM, unmasking the ADAM cleavage site. The NEC fragment is trans- endocytosed into the ligand expressing cells. The full-length receptor minus the NEC fragment is cleaved at the membrane by ADAM17 generating an intermediate, Notch extracellular truncation (NEXT). This is further cleaved by γ-secretase that generates an active Notch intracellular fragment (NIC) or Notch intracellular domain (NICD). The γ-secretase complex is composed of PSEN1, PSEN2, PSENEN, NCSTN and APH1 (A or B). Following these two cleavage steps, the NICD is released into the cytoplasm and translocates into the nucleus to regulate transcription of Notch target genes. Upon translocation into the nucleus, NICD binds to RBPJ which is a constitutive repressor of Notch signaling. RBPJ represses Notch target gene expression by recruiting a co-repressor complex, which includes NCOR1, NCOR2, SNW1, CIR, HDAC1, HDAC2, SPEN and FHL1 and SAP30. NICD binding to RBPJ replaces the co-repressor complex with a co-activator complex which includes MAML1-3, EP300 and SNW1. Primary Notch target genes include two families of transcriptional factors Hes, including HES1 and HES5 as well as Hey including HEY1 and HEY2. Other Notch target genes include CCND1, CDKN1A, GATA3 and PTCRA. CNTN1 acts as a functional ligand of Notch. This trans-extracellular interaction causes γ-secretase-dependent nuclear translocation of the NICD. This signaling is involved in oligodendrocyte precursor cell differentiation and upregulation of myelin-related protein MAG. In addition to the canonical Notch pathway, there is increasing evidence showing RBPJ independent non-canonical pathways. been fully characterized. Physical interaction of NOTCH-1IC with LCK- PI3K may mediate non-nuclear cross-talk with AKT, leading to survival signaling. Notch stimulation through AKT pathway leads to down regulation of MYC expression. Activation of SRC/STAT3 pathway by Notch signaling is dependent on the expression of Notch effector HES1 transcription factor. The induction of HES1 enhanced SRC phosphorylation. This activated SRC kinase was found to be responsible for the enhanced phosphorylation of STAT3. The HES1 and HES5 proteins associate with and facilitate the complex formation between JAK2 and STAT3, thus promoting STAT3 phosphorylation and activation. The activated STAT3 translocates from the cytoplasm to the nucleus and induces transcriptional activation of target gene expression (including HIF1A).

Please access this pathway at NetSlim database.

If you use this pathway, please cite the following paper:
Kandasamy, K., Mohan, S. S., Raju, R., Keerthikumar, S., Kumar, G. S. S., Venugopal, A. K., Telikicherla, D., Navarro, J. D., Mathivanan, S., Pecquet, C., Gollapudi, S. K., Tattikota, S. G., Mohan, S., Padhukasahasram, H., Subbannayya, Y., Goel, R., Jacob, H. K. C., Zhong, J., Sekhar, R., Nanjappa, V., Balakrishnan, L., Subbaiah, R., Ramachandra, Y. L., Rahiman, B. A., Prasad, T. S. K., Lin, J., Houtman, J. C. D., Desiderio, S., Renauld, J., Constantinescu, S. N., Ohara, O., Hirano, T., Kubo, M., Singh, S., Khatri, P., Draghici, S., Bader, G. D., Sander, C., Leonard, W. J. and Pandey, A. (2010). NetPath: A public resource of curated signal transduction pathways.  Genome Biology . 11:R3.

Steps of the pathway (the order is not curated; it follows the arrows of the diagram):
1. (ITCH, NUMB) leads to (NOTCH1, NOTCH2, NOTCH4, NOTCH3) (NUMB interacts with ITCH and cooperatively induce and enhance the ubiquitination of Notch 1 in HEK 293T cells and jurkat cells.)
2. (NOTCH1, NOTCH2, NOTCH4, NOTCH3) leads to LCK
3. (NOTCH1, NOTCH2, NOTCH4, NOTCH3) leads to (NOTCH1, NOTCH2, NOTCH4, NOTCH3) (dashed line; Translocation of NOTCH1 from Plasma membrane to Nucleus.The intracellular domain of NOTCH1 (NICD) translocates to nucleus.; Translocation of NOTCH2 from Plasma membrane to Nucleus.The intracellular domain of NOTCH2 (NICD) translocates to nucleus.; Translocation of NOTCH3 from Plasma membrane to Nucleus.The intracellular domain of NOTCH2 (NICD) translocates to nucleus.; Translocation of NOTCH4 from Plasma membrane to Nucleus.The intracellular domain of NOTCH2 (NICD) translocates to nucleus.)
4. (TLE1, HES6, HES1) leads to HES1 (On stimulation with notch ligands, HEY2 interacts with HES1 in 293T cells.)
5. STAT3 leads to STAT3 (dashed line)
6. STAT3 -> HIF1A RNA (transcription/translation) (Notch Signaling Stimulates HIF1-α Gene Expression in HeLa cells.)
7. LCK leads to PIK3R1 (dashed line)
8. (NOTCH1, NOTCH2, NOTCH4, NOTCH3) leads to RBPJ (NOTCH1 intracellular domain interacts with RBPJ.; NOTCH2 intracellular domain interacts with RBPJ in HEK-293 cells, NIH 3T3 cells and CHO cells.; NOTCH3 intracellular domain interacts with RBPJ in HEK-293 cells, NIH 3T3 cells and CHO cells.; NOTCH4 intracellular domain interacts with RBPJ in HEK-293 cells, NIH 3T3 cells and CHO cells.)
9. (NOTCH1, NOTCH2, NOTCH4, NOTCH3) leads to NUMBL (NUMBL interacts with NOTCH1.)
10. ADAM17 leads to (NOTCH1, NOTCH2, NOTCH4, NOTCH3) (Stimulation of Notch1 receptor with ligand JAG1 induces proteolytic cleavage at the A1710, V17111 site at the extracellular domain in bone marrow derived monocytic precursor cells.)
11. (FBXW7, CUL1, SKP1) leads to (NOTCH1, NOTCH2, NOTCH4, NOTCH3) (Ubiquitination of NOTCH1 by SKP1A_CUL1_FBXW7.; Intracellular domain of NOTCH1 interacts with FBXW7; Ubiquitination of NOTCH4 by SKP1A_CUL1_FBXW7.; FBXW7 interacts with NOTCH4 through the WD40 repeats in Bosc23 cells.)
12. (APH1B, APH1A, NCSTN, PSENEN, PSEN1, PSEN2) leads to (NOTCH1, NOTCH2, NOTCH4, NOTCH3)
13. SRC {P} leads to STAT3 (dashed line; NOTCH stimulation leads to SRC mediated phosphorylation of STAT3 on Tyr 705 and its subsequent translocation in HeLa cells.)
14. (TLE1, HES6, HES1) leads to JAK2
15. PIK3R2 leads to AKT1 (dashed line)
16. AKT1 leads to MAPT (dashed line)
17. MAPT leads to AKT dependent (dashed line)
18. vesicle -- Ligand
19. GSK3B leads to (NOTCH1, NOTCH2, NOTCH4, NOTCH3)
20. HEY2 leads to (FHL1, HDAC2, HDAC1, NCOR2, NCOR1, SPEN, SAP30, CIR1 (CIRSR)) (On stimulation with notch ligands, HEY2 interacts with NCOR1 in 293T cells.)
21. (FHL1, HDAC2, HDAC1, NCOR2, NCOR1, SPEN, SAP30, CIR1 (CIRSR)) leads to RBPJ (RBPJ interacts with FHL1 in 293T cells.; RBPJ interacts with CIR in the Vero cells.; RBPJ interacts with SPEN in the NIH3T3 and HEK-293 cells.; RBPJ interacts with NCOR1 in the NIH3T3 cells.; RBPJ interacts with NCOR2 in the NIH3T3 cells.; RBPJ interacts with HDAC1 in the NIH3T3 cells.)
22. MAGEA1 leads to SNW1 (MAGEA1 interacts with SNW1 in COS-7 cells.)
23. SNW1 leads to (NOTCH1, NOTCH2, NOTCH4, NOTCH3, RBPJ)
24. (NOTCH1, NOTCH2, NOTCH4, NOTCH3, RBPJ) leads to (MAML1, MAML2, MAML3, EP300) (NOTCH1 intracellular domain-RBPJ interacts with MAML1 in a ternary complex in vitro.; Stimulation with Delta1 and Jagged2 on binding with NOTCH1 leads to NOTCH1 intracellular domain-RBPJ interaction with MAML2 to form a ternary complex in COS-7 cells, U20S cells.; Stimulation with Delta1 and Jagged2 on binding with NOTCH1 leads to NOTCH1 intracellular domain-RBPJ interaction with MAML3 to form a ternary complex in COS-7 cells, U20S cells.; Stimulation with Delta1 and Jagged2 on binding with NOTCH2 leads to NOTCH2 intracellular domain-RBPJ interacts with MAML2 to form a ternary complex in COS-7 cells, U20S cells.; Stimulation with Delta1 and Jagged2 on binding with NOTCH2 leads to NOTCH2 intracellular domain-RBPJ interaction with MAML3 to form a ternary complex in COS-7 cells, U20S cells.; Stimulation with Delta1 and Jagged2 on binding with NOTCH3 leads to NOTCH3 intracellular domain-RBPJ interaction with MAML2 to form a ternary complex in COS-7 cells, U20S cells.; Stimulation with Delta1 and Jagged2 on binding with NOTCH3 leads to NOTCH3 intracellular domain-RBPJ interaction with MAML3 to form a ternary complex in COS-7 cells, U20S cells.; Stimulation with Delta1 and Jagged2 on binding with NOTCH4 leads to NOTCH4 intracellular domain-RBPJ interaction with MAML2 to form a ternary complex in COS-7 cells, U20S cells.; Stimulation with Delta1 and Jagged2 on binding with NOTCH4 leads to NOTCH4 intracellular domain-RBPJ interaction with MAML3 to form a ternary complex in COS-7 cells, U20S cells.; EP300 interacts with NOTCH1 in HEK-293 cells.)
25. (NOTCH1, NOTCH2, NOTCH4, NOTCH3, RBPJ) leads to DTX1 + NFKB1
26. HDAC1 leads to NCOR2 (HDAC1 interacts with NCOR2 in NIH–3T3 and 293T cells.)
27. HDAC2 leads to CIR1 (CIRSR) (CIR interacts with HDAC2 in the Vero cells.)
28. RING1 leads to FHL1 (RING1 interacts with FHL1 in 293T cells.)
29. (MAML1, MAML2, MAML3, EP300) -> HEY2 RNA (transcription/translation) (this step -> PTCRA RNA (transcription/translation); this step -> GATA3 RNA (transcription/translation); this step -> HEY1 RNA (transcription/translation); this step -> HES1 RNA (transcription/translation))
30. EP300 leads to MAML1

Gene products (61): PTCRA, CDKN1A, MAML1, GATA3, NOTCH1, NOTCH2, NOTCH4, NOTCH3, MAML2, CCND1, APH1B, APH1A, NCSTN, PSENEN, PSEN1, PSEN2, MAML3, GSK3B, RING1, FHL1, HDAC2, HDAC1, HEY1, HES5, EP300, NCOR2, NCOR1, SPEN, SNW1, DLL4, DLL3, DLL1, JAG2, JAG1, ADAM17, RBPJ, SAP30, CIRSR, FBXW7, CUL1, SKP1, ITCH, NUMB, TLE1, NFKB1, PIK3R2, PIK3R1, LCK, MAGEA1, AKT1, MYC, MAPT, JAK2, STAT3, HES6, HES1, NUMBL, DTX1, HIF1A, SRC, HEY2

Diagram labels: Notch Signaling Pathway; LEGEND; mRNA; Protein; Enzyme complex; Protein-protein interaction; Protein - protein dissociation; Leads to through unknown mechanism; Positive regulation of gene expression; Negative regulation of gene expression; Auto catalysis; Acetylation; Deacetylation; Phosphorylation; Dephosphorylation; Sumoylation; Desumoylation; Ubiquitination; Deubiquitination; Methylation; Demethylation; Palmitoylation; Proteolytic cleavage; Inhibition; Transport; Induced catalysis; Translocation; Plasma membrane; Cytoplasm; Extracellular; Endosome; Endoplasmic reticulum; Golgi apparatus; Mitochondrion; Nucleus
References:
- Kandasamy K et al. (2010) NetPath: a public resource of curated signal transduction pathways. Genome Biol. PMID 20067622